peripheral
Organism: Homo sapiens
Source: UniProt_topology, locational category of intercellular communication

Members (227):
1. ALG1, ALG11, ALG2, AQP1, AQP10, AQP12A, AQP12B, AQP2, AQP3, AQP4, AQP5, AQP6, AQP7, AQP7B, AQP9, ARL8A, ARL8B, ATAD3B, ATG9A, ATG9B, ATP13A2, ATP13A3, ATP13A4, AUP1, CACNA1C, CACNA1S, CATSPER1, CATSPER2, CATSPER3, CATSPER4, CAV1, CAV2, CAV3, CLCN1, CLCN2, CLCN3, CLCN4, CLCN5, CLCN6, CLCN7, CLCNKB, CNNM2, CNNM4, CPT2, CYBA, DPY19L3, ETFDH, FAAH, GJA3, GJA8
2. GJB2, GJB4, GPAM, GRIA1, GRIA2, GRIA3, GRIA4, GRIN1, GRIN2A, GRIN2B, GRIN2C, GRIN2D, GRIN3A, GRIN3B, HADHB, HCN1, HCN2, HCN3, HCN4, HHAT, IFITM1, IFITM2, IFITM3, KCNA1, KCNA2, KCNA4, KCNA5, KCNA6, KCNB1, KCNB2, KCND1, KCND2, KCND3, KCNF1, KCNG1, KCNG2, KCNG3, KCNG4, KCNH1, KCNH2, KCNH3, KCNH4, KCNH5, KCNH6, KCNH7, KCNH8, KCNJ1, KCNJ10, KCNJ11, KCNJ12
3. KCNJ13, KCNJ14, KCNJ15, KCNJ16, KCNJ18, KCNJ2, KCNJ3, KCNJ4, KCNJ5, KCNJ6, KCNJ8, KCNJ9, KCNK1, KCNK10, KCNK12, KCNK13, KCNK15, KCNK16, KCNK17, KCNK18, KCNK2, KCNK3, KCNK4, KCNK5, KCNK6, KCNK7, KCNK9, KCNMA1, KCNN1, KCNN2, KCNN3, KCNN4, KCNQ1, KCNQ2, KCNQ3, KCNQ4, KCNQ5, KCNS1, KCNS2, KCNS3, KCNT1, KCNT2, KCNU1, KCNV2, MCOLN1, MCOLN2, MCOLN3, MIA2, MIA3, MIP
4. NAA60, NALCN, NPHS2, OPA1, PEMT, PKD2, PKD2L1, PPP1R15A, PRRT1, PRRT2, PSEN2, PSENEN, RTN3, RYR1, RYR2, RYR3, SAYSD1, SCN10A, SCN11A, SCN1A, SCN2A, SCN3A, SCN4A, SCN5A, SCN7A, SCN8A, SCN9A, SLC13A3, SLC1A1, SLC1A2, SLC1A3, SLC1A5, SLC1A6, SLC23A1, SLC23A2, SLC26A5, SLC26A9, SLC28A3, SLC4A1, SLC4A4, SLC7A11, SLC9A4, SMPD3, SPAST, SQLE, STOM, STRA6, SYNDIG1, TAFAZZIN, TLCD1
5. TMBIM4, TMBIM6, TMCO1, TMEM233, TMEM67, TPCN1, TPCN2, TRARG1, TRPA1, TRPC1, TRPC4, TRPC5, TRPM2, TRPM4, TRPM5, TRPM6, TRPM7, TRPM8, TRPV1, TRPV2, TRPV3, TRPV4, TRPV5, TRPV6, UBXN4, XPR1, ZFYVE27